MNXR191611: preaspyridone A hydroxylase

Reaction: preaspyridone A + a reduced flavin + O2 = 14-hydroxypreaspyridone A + an oxidized flavin + H2O
Not balanced or not checked.
Compounds:
- preaspyridone A (MNXM147604; metacycM:CPD-17150), C19H24NO4, charge -1, SMILES CCC(C)C[C@H](C)C(=O)C1=C([O-])C(CC2=CC=C(O)C=C2)NC1=O
- a reduced flavin (MNXM728238; chebi:62787), C12H11N4O2*, charge 0, SMILES [*]N1C2=CC(C)=C(C)C=C2NC2=C1NC(=O)NC2=O
- O2 (MNXM735438; chebi:15379), O2, charge 0, SMILES O=O
- 14-hydroxypreaspyridone A (MNXM148604; metacycM:CPD-17152), C19H24NO5, charge -1, SMILES CCC(C)CC(C)C(=O)C1=C([O-])C(C(O)C2=CC=C(O)C=C2)NC1=O
- an oxidized flavin (MNXM729100; chebi:60531), C12H8N4O2*, charge -1, SMILES [*]N1C2=CC(C)=C(C)C=C2N=C2C(=O)[N-]C(=O)N=C21
- H2O (WATER; mnx:WATER), H2O, charge 0, SMILES [H]O[H]
EC numbers: 1.14.13

The same reaction in each source database:
- MetaCyc RXN-15922 (preaspyridone A hydroxylase): preaspyridone A + a reduced [NADPH-hemoprotein reductase] + dioxygen => 14-hydroxypreaspyridone A + an oxidized [NADPH-hemoprotein reductase] + H2O
